HOOK2-KCL3-LRGUK1-RIMBP3 complex
Homo sapiens, CORUM

Synonyms: LRGUK1-HOOK2-RIMBP3-KCL3 complex
Functions: spermatid development; manchette assembly
Cell line: HEK293T cells
Purification: coimmunoprecipitation
Reference: PMID 28003339

Subunits (4):
- HOOK2 (hook microtubule tethering protein 2): Protein Hook homolog 2
- KLC3 (kinesin light chain 3): Kinesin light chain 3
- LRGUK (leucine rich repeats and guanylate kinase domain containing): Leucine-rich repeat and guanylate kinase domain-containing protein
- RIMBP3 (RIMS binding protein 3): RIMS-binding protein 3A
